Organism: Thioalkalivibrio sulfidiphilus (strain HL-EbGR7)

Sub-pathway: lipid IV(A) from (3R)-3-hydroxytetradecanoyl-[acyl-carrier-protein] and UDP-N-acetyl-alpha-D-glucosamine
Step 2 of 6: UDP-3-O-acyl-N-acetylglucosamine deacetylase, gene lpxC (Tgr7_0776), UniProt B8GMN6, EC 3.5.1.108
  a UDP-3-O-[(3R)-3-hydroxyacyl]-N-acetyl-alpha-D-glucosamine + H2O = a UDP-3-O-[(3R)-3-hydroxyacyl]-alpha-D-glucosamine + acetate [RHEA:67816]
  Cofactors: Zn(2+)
  Evidence for the pathway: by sequence model

Pathway: lipid IV(A) biosynthesis (glycolipid biosynthesis) in Thioalkalivibrio sulfidiphilus (strain HL-EbGR7).
